Relations of Homo sapiens CASP7 in PathBank, through Pathway Commons
These relations were computed from reaction records, so a cited paper may support only one of the underlying steps.

CASP7 catalyses a step that precedes the step catalysed by ALAS1; GNMT; SHMT1.